Nuclear CI is degraded

Organism: Drosophila melanogaster
Source: Reactome R-DME-216167

Parent pathway: N-HH ligand bound to PTC receptor complex

Spatzle (SPZ) dimer binding leads to Toll (TL) receptor homodimerisation and activation.
References, PMID: 14556242

Steps in order:

Reaction 1: RDX binds to and ubiquitinates CI
HIB or Roadkill (RDX) is transcriptionally induced by Hedgehog signalling and binds directly to Cubitus Interruptus (CI), likely in competition with Supressor of Fused (SU(FU)), to link CI with a Cul3 aka guftagu (GFT)-based E3 ubiquitin ligase complex, leading to degradation of active nuclear CI.
Equation: UBI-P63E + CI + RDX:GFT:ROC1B → RDX:GFT:ROC1B:CI:UBI-P63E
Takes place in: nucleoplasm
Catalysed by: RDX:GFT:ROC1B, ubiquitin-protein transferase activity (EC 6.3.2.19)
Where:
  UBI-P63E = any of UBI-P63E 1, UBI-P63E 10, UBI-P63E 11 (RpS27A), UBI-P63E 2, UBI-P63E 3, UBI-P63E 4, UBI-P63E 5, UBI-P63E 6, UBI-P63E 7, UBI-P63E 8, UBI-P63E 9
  RDX:GFT:ROC1B = complex of GFT (Cul3), ROC1B, RDX
  RDX:GFT:ROC1B:CI:UBI-P63E = complex of UBI-P63E, CI, GFT (Cul3), ROC1B, RDX
References, PMID: 16740475, 15331761, 17102630, 16651542
Follows, from another pathway: CI transports from the cytosol to the nucleus (in Activation of CI)
Next: step 2

Reaction 2: Ubiquitinated CI is degraded by the proteasome complex
The ubiquitinated Cubitus Interruptus (CI) is marked for degradation in the nucleus by the 26S proteasome complex.
Equation: RDX:GFT:ROC1B:CI:UBI-P63E → UBI-P63E + RDX:GFT:ROC1B
Takes place in: nucleoplasm
Catalysed by: 26S proteasome, endopeptidase activity
Where:
  26S proteasome = complex of UCH-L3 (Uch-L5), PROSalpha7, RPT4, PROS25 (Prosalpha2), PROS26 (Prosbeta6), PROS28.1 (Prosalpha4), PROS45 (Rpt6), PROSMA5 (Prosalpha5), RPN7, CG13779 (Sem1), MOV34 (Rpn8), RPN2, CG17331 (Prosbeta4), RPN5, PROSbeta2, RPN11, CG5384 (Usp14), PROS54 (Rpn10), CG12000 (Prosbeta7), MND, RPT3, PROSbeta5, RPN9, PROSbeta3, I(2)05070 (Prosbeta1), RPT1, RPN6, PROS26.4 (Rpt2), TBP-1 (Rpt5), PROS35 (Prosalpha6), DOX-A2 (Rpn3), PROSalpha6 (Prosalpha1), RPN1, RPN12
References, PMID: 16740475, 17102630, 16651542
Next: step 1

Participating genes (40): Cul3, Prosalpha1, Prosalpha2, Prosalpha4, Prosalpha5, Prosalpha6, Prosalpha7, Prosbeta1, Prosbeta2, Prosbeta3, Prosbeta4, Prosbeta5, Prosbeta6, Prosbeta7, Roc1b, RpS27A, Rpn1, Rpn10, Rpn11, Rpn12, Rpn2, Rpn3, Rpn5, Rpn6, Rpn7, Rpn8, Rpn9, Rpt1, Rpt2, Rpt3, Rpt4, Rpt5, Rpt6, Sem1, Ubi-p63E, Uch-L5, Usp14, ci, mnd, rdx